alpha-mannan degradation locus of Flavobacterium johnsoniae (PUL0478)

Experimentally studied polysaccharide utilization locus (dbCAN-PUL).
Substrate: alpha-mannan
Direction: degradation
Organism: Flavobacterium johnsoniae
Genome: NC_009441.1 , 3224740-3240308
Loci: Fjoh_2710-Fjoh_2717
Evidence: growth assay
PMID: 19717629
CAZyme families: GH125,GH2,GH92
Paper: Novel features of the polysaccharide-digesting gliding bacterium Flavobacterium johnsoniae as revealed by genome sequence analysis. 19717629, Appl Environ Microbiol. 2009 Nov;75(21):6864-75. doi: 10.1128/AEM.01495-09. Epub 2009 Aug 28.

The 6.10-Mb genome sequence of the aerobic chitin-digesting gliding bacterium Flavobacterium johnsoniae (phylum Bacteroidetes) is presented. F. johnsoniae is a model organism for studies of bacteroidete gliding motility, gene regulation, and biochemistry. The mechanism of F. johnsoniae gliding is novel, and genome analysis confirms that it does not involve well-studied motility organelles, such as flagella or type IV pili. The motility machinery is composed of Gld proteins in the cell envelope that are thought to comprise the "motor" and SprB, which is thought to function as a cell surface adhesin that is propelled by the motor. Analysis of the genome identified genes related to sprB that may encode alternative adhesins used for movement over different surfaces. Comparative genome analysis revealed that some of the gld and spr genes are found in nongliding bacteroidetes and may encode components of a novel protein secretion system. F. johnsoniae digests proteins, and 125 predicted peptidases were identified. F. johnsoniae also digests numerous polysaccharides, and 138 glycoside hydrolases, 9 polysaccharide lyases, and 17 carbohydrate esterases were predicted. The unexpected ability of F. johnsoniae to digest hemicelluloses, such as xylans, mannans, and xyloglucans, was predicted based on the genome analysis and confirmed experimentally. Numerous predicted cell surface proteins related to Bacteroides thetaiotaomicron SusC and SusD, which are likely involved in binding of oligosaccharides and transport across the outer membrane, were also identified. Genes required for synthesis of the novel outer membrane flexirubin pigments were identified by a combination of genome analysis and genetic experiments. Genes predicted to encode components of a multienzyme nonribosomal peptide synthetase were identified, as were novel aspects of gene regulation. The availability of techniques for genetic manipulation allows rapid exploration of the features identified for the polysaccharide-digesting gliding bacteroidete F. johnsoniae.

Genes in order:

FJOH_RS14050, 1-1011 (+): transcription factor, LacI,DBD-SUPERFAMILY + 0044558
FJOH_RS14055, 1295-4387 (+): transporter, TC 1.B.14.6.2
FJOH_RS14060, 4400-5914 (+): transporter, TC 8.A.46.2.2
FJOH_RS14065, 6375-8336 (+): CAZyme, GH2
FJOH_RS14070, 8483-10744 (+): CAZyme, GH92
FJOH_RS14075, 10897-13176 (+): CAZyme, GH92
FJOH_RS14080, 13185-14648 (+): CAZyme, GH125
FJOH_RS14085, 14670-15569 (+): ROK family protein